EC 1.2.1.85: 2-hydroxymuconate-6-semialdehyde dehydrogenase (BRENDA)
Reaction: 2-hydroxymuconate-6-semialdehyde + NAD+ + H2O = (2Z,4E)-2-hydroxyhexa-2,4-dienedioate + NADH + 2 H+
Class: Oxidoreductases > Acting on the aldehyde or oxo group of donors > With NAD+ or NADP+ as acceptor
Synonyms: 2-hydroxymuconate semialdehyde dehydrogenase, 2-hydroxymuconic semialdehyde dehydrogenase, 5C-2HMS dehydrogenase, HMS dehydrogenase, NAD+-dependent 2-hydroxy-muconic 6-semialdehyde dehydrogenase, NahI, praB, XylG
BRENDA pathways: aerobic toluene degradation; phenol degradation; propanol degradation
KEGG pathways: Benzoate degradation; Biosynthesis of secondary metabolites; Glycolysis / Gluconeogenesis; Microbial metabolism in diverse environments; Pyruvate metabolism
MetaCyc pathways: 1,3-dimethylbenzene degradation to 3-methylbenzoate; 1,4-dimethylbenzene degradation to 4-methylbenzoate; 2,3-dihydroxybenzoate degradation; 3-chlorotoluene degradation II; 4-amino-3-hydroxybenzoate degradation; catechol degradation to 2-hydroxypentadienoate II; ethanol degradation II; ethanol degradation III; ethanol degradation IV; hypotaurine degradation; isopropylamine degradation; protocatechuate degradation III (para-cleavage pathway)

Protein:
- Pseudomonas putida, Pseudomonas putida KT 2240, Bordetella sp., Bordetella sp. 10d, Paenibacillus sp., Pseudomonas sp., Pseudomonas sp. S-47 [Inoue 1995, Orii 2006, Kasai 2009, Park 2002]
- nahI (Q1XGK8); Pseudomonas putida, Pseudomonas putida G7 [de Araujo 2015]

Natural substrates and products:
- 2-hydroxymuconate-6-semialdehyde + NAD+ + H2O -> (2Z,4E)-2-hydroxyhexa-2,4-dienedioate + NADH + 2 H+; Pseudomonas putida, Pseudomonas putida G7 [de Araujo 2015]

Substrates and products:
- enzyme NahI is highly specific for its biological substrate, 2-hydroxymuconate semialdehyde, no activity with salicylaldehyde, another intermediate in the naphthalene-degradation pathway; Pseudomonas putida, Pseudomonas putida G7 [de Araujo 2015]
- 2-hydroxy-5-methyl-6-oxohexa-2,4-dienoate + NAD+ + H2O -> (2E,4Z)-2-hydroxy-5-methylhexa-2,4-diendioate + NADH + H+; Pseudomonas putida [Inoue 1995]
- 2-hydroxymuconate-6-semialdehyde + NAD+ + H2O -> (2Z,4E)-2-hydroxyhexa-2,4-dienedioate + NADH + H+; Pseudomonas putida [Inoue 1995]
- 2-hydroxymuconate-6-semialdehyde + NAD+ + H2O -> (2Z,4E)-2-hydroxyhexa-2,4-dienedioate + NADH + H+ (100% activity); Bordetella sp. [Orii 2006]
- 2-hydroxymuconate-6-semialdehyde + NAD+ + H2O -> (2Z,4E)-2-hydroxyhexa-2,4-dienedioate + NADH + H+ (the activity of crude enzyme for 2-hydroxymuconate-6-semialdehyde in the presence of NAD+ is about 11 times higher than that achieved with NADP+); Paenibacillus sp. [Kasai 2009]
- 3-chlorobenzaldehyde + NAD+ + H2O -> 3-chlorobenzoate + NADH + H+; Pseudomonas putida [Inoue 1995]
- 3-fluorobenzaldehyde + NAD+ + H2O -> 3-fluorobenzoate + NADH + H+; Pseudomonas putida [Inoue 1995]
- 3-methoxybenzaldehyde + NAD+ + H2O -> 3-methoxybenzoate + NADH + H+; Pseudomonas putida [Inoue 1995]
- 3-methylbenzaldehyde + NAD+ + H2O -> 3-methylbenzoate + NADH + H+; Pseudomonas putida [Inoue 1995]
- 3-nitrobenzaldehyde + NAD+ + H2O -> 3-nitrobenzoate + NADH + H+; Pseudomonas putida [Inoue 1995]
- 4-methylbenzaldehyde + NAD+ + H2O -> 4-methylbenzoate + NADH + H+; Pseudomonas putida [Inoue 1995]
- 5-chloro-2-hydroxymuconic semialdehyde + NAD+ + H2O -> 5-chloro-2-hydroxymuconic acid + NADH + H+; Pseudomonas sp., Pseudomonas sp. S-47 [Park 2002]
- acetaldehyde + NAD+ + H2O -> acetate + NADH + H+ (113% activity compared to 2-hydroxymuconate-6-semialdehyde); Bordetella sp. [Orii 2006]
- benzaldehyde + NAD+ + H2O -> benzoate + NADH + H+ (25% activity compared to 2-hydroxymuconate-6-semialdehyde); Bordetella sp. [Orii 2006]
- benzaldehyde + NAD+ + H2O -> benzoate + NADH + H+ (weak substrate); Pseudomonas putida [Inoue 1995]
- butyraldehyde + NAD+ + H2O -> butanoate + NADH + H+ (138% activity compared to 2-hydroxymuconate-6-semialdehyde); Bordetella sp. [Orii 2006]
- formaldehyde + NAD+ + H2O -> formate + NADH + H+ (16.5% activity compared to 2-hydroxymuconate-6-semialdehyde); Bordetella sp. [Orii 2006]
- propionaldehyde + NAD+ + H2O -> propanoate + NADH + H+ (107% activity compared to 2-hydroxymuconate-6-semialdehyde); Bordetella sp. [Orii 2006]

Cofactors:
- NAD+; Pseudomonas putida [de Araujo 2015]
- NAD+ (highly specific for NAD+); Paenibacillus sp. [Kasai 2009]

Inhibitors (-):
- Cu2+ (complete inhibition at 1 mM); Bordetella sp. [Orii 2006]
- Hg2+ (complete inhibition at 1 mM); Bordetella sp. [Orii 2006]
- iodoacetic acid (69% residual activity at 1 mM); Bordetella sp. [Orii 2006]
- N-ethylmaleimide (18% residual activity at 1 mM); Bordetella sp. [Orii 2006]
- p-chloromercuribenzoate (41% residual activity at 1 mM); Bordetella sp. [Orii 2006]
- Zn2+ (26% residual activity at 1 mM); Bordetella sp. [Orii 2006]

KM:
- Michaelis-Menten kinetics; Pseudomonas putida [de Araujo 2015]
- 0.0013 mM for 2-hydroxymuconate-6-semialdehyde (pH 8.5, 25°C, recombinant enzyme); Pseudomonas putida [de Araujo 2015]
- 0.0093 mM for 2-hydroxy-5-methyl-6-oxohexa-2,4-dienoate (in 100 mM Tris-HCl, pH 8.5, at 25°C); Pseudomonas putida [Inoue 1995]
- 0.017 mM for 2-hydroxymuconate-6-semialdehyde (in 100 mM Tris-HCl, pH 8.5, at 25°C); Pseudomonas putida [Inoue 1995]
- 0.17 mM for 3-Fluorobenzaldehyde (in 100 mM glycine-NaOH (pH 9.2), at 25°C); Pseudomonas putida [Inoue 1995]
- 0.33 mM for NAD+ (in the presence of benzaldehyde, 100 mM glycine-NaOH (pH 9.2), at 25°C); Pseudomonas putida [Inoue 1995]
- 0.46 mM for benzaldehyde (in 100 mM glycine-NaOH (pH 9.2), at 25°C); Pseudomonas putida [Inoue 1995]
- 0.53 mM for 4-methylbenzaldehyde (in 100 mM glycine-NaOH (pH 9.2), at 25°C); Pseudomonas putida [Inoue 1995]
- 0.63 mM for 3-methylbenzaldehyde (in 100 mM glycine-NaOH (pH 9.2), at 25°C); Pseudomonas putida [Inoue 1995]
- 0.81 mM for 3-Nitrobenzaldehyde (in 100 mM glycine-NaOH (pH 9.2), at 25°C); Pseudomonas putida [Inoue 1995]
- 0.94 mM for 3-Methoxybenzaldehyde (in 100 mM glycine-NaOH (pH 9.2), at 25°C); Pseudomonas putida [Inoue 1995]
- 1.3 mM for 3-Chlorobenzaldehyde (in 100 mM glycine-NaOH (pH 9.2), at 25°C); Pseudomonas putida [Inoue 1995]

kcat:
- 0.9 s-1 for 2-hydroxymuconate-6-semialdehyde (pH 8.5, 25°C, recombinant enzyme); Pseudomonas putida [de Araujo 2015]

kcat/KM:
- 10 mM-1 s-1 for 4-methylbenzaldehyde (apparent value, in 100 mM glycine-NaOH (pH 9.2), at 25°C); Pseudomonas putida [Inoue 1995]
- 1600 mM-1 s-1 for 2-hydroxymuconate-6-semialdehyde (apparent value, in 100 mM Tris-HCl, pH 8.5, at 25°C); Pseudomonas putida [Inoue 1995]
- 20 mM-1 s-1 for 3-Nitrobenzaldehyde (apparent value, in 100 mM glycine-NaOH (pH 9.2), at 25°C); Pseudomonas putida [Inoue 1995]
- 2100 mM-1 s-1 for 2-hydroxy-5-methyl-6-oxohexa-2,4-dienoate (apparent value, in 100 mM Tris-HCl, pH 8.5, at 25°C); Pseudomonas putida [Inoue 1995]
- 22 mM-1 s-1 for 3-Chlorobenzaldehyde (apparent value, in 100 mM glycine-NaOH (pH 9.2), at 25°C); Pseudomonas putida [Inoue 1995]
- 32 mM-1 s-1 for benzaldehyde (apparent value, in 100 mM glycine-NaOH (pH 9.2), at 25°C); Pseudomonas putida [Inoue 1995]
- 330 mM-1 s-1 for 3-Fluorobenzaldehyde (apparent value, in 100 mM glycine-NaOH (pH 9.2), at 25°C); Pseudomonas putida [Inoue 1995]
- 36 mM-1 s-1 for 3-methylbenzaldehyde (apparent value, in 100 mM glycine-NaOH (pH 9.2), at 25°C); Pseudomonas putida [Inoue 1995]
- 56 mM-1 s-1 for NAD+ (apparent value, in the presence of benzaldehyde, 100 mM glycine-NaOH (pH 9.2), at 25°C); Pseudomonas putida [Inoue 1995]
- 8 mM-1 s-1 for 3-Methoxybenzaldehyde (apparent value, in 100 mM glycine-NaOH (pH 9.2), at 25°C); Pseudomonas putida [Inoue 1995]

Specific activity:
- enzyme from cell extract shows a specific activity of 0.0041 units/mg in 100 mM sodium phosphate, pH 7.5, at 24°C. After 17fold purification, the enzyme shows a specific activity of 0.071 units/mg in 100 mM sodium phosphate, pH 7.5, at 24°C, in 100 mM sodium phosphate, pH 7.5, at 24°C; Bordetella sp. [Orii 2006]

Function:
- evolution (the naphthalene catabolic genes (nah) of NAH7 are organized into two operons. The nah operon (nahAaAbAcAdBFCED) encodes the upper pathway enzymes involved in the conversion of naphthalene to salicylate. On the other hand, the sal operon (nahGTHINLOMKJ) codes for the lower pathway enzymes involved in the conversion of salicylate to pyruvate and acetaldehyde. The lower pathway starts with the oxidation of salicylate to catechol by salicylate hydroxylase (NahG), which is extradiol-cleaved by catechol-2,3-dioxygenase (NahH) and further transformed to pyruvate and acetyl-CoA by the remaining meta-cleavage pathway gene products, NahI, NahJ, NahK, NahN, NahL, NahM, and NahO. Enzyme NahI is further classified into the ALDH8 family together with different 2-hydroxymuconate semialdehyde dehydrogenases); Pseudomonas putida [de Araujo 2015]
- physiological function (the enzyme is involved in the degradation of intermediate 2-hydroxymuconate 6-semialdehyde in the naphthalene-degradation pathway); Pseudomonas putida [de Araujo 2015]

Source tissue:
- culture condition:4-amino-3-hydroxybenzoate-grown cell; Bordetella sp. [Orii 2006]
- culture condition:succinate-glucose-grown cell; Bordetella sp. [Orii 2006]

Subunits:
- enzyme protein structure analysis by circular dichroism spectroscopy, and three-dimensional structure model, overview; Pseudomonas putida [de Araujo 2015]
- x * 53188, calculated from amino acid sequence; Paenibacillus sp. [Kasai 2009]
- x * 58000, SDS-PAGE; Paenibacillus sp. [Kasai 2009]
- tetramer (x * 51712, recombinant detagged enzyme, mass spectrometry, x * 55000, recombinant N-terminally His-tagged enzyme, SDS-PAGE); Pseudomonas putida [de Araujo 2015]

Molecular weight:
- 184000 Da (recombinant enzyme, gel filtration); Pseudomonas putida [de Araujo 2015]
- 53188 Da (x * 53188, calculated from amino acid sequence); Paenibacillus sp. [Kasai 2009]
- 58000 Da (x * 58000, SDS-PAGE); Paenibacillus sp. [Kasai 2009]

pH optimum:
- 8.3 (pH optimum for the oxidation of 2-hydroxymuconic semialdehyde); Pseudomonas putida [Inoue 1995]
- 8.5 (assay at); Pseudomonas putida [de Araujo 2015]
- 9.6 (pH optimum for the oxidation of benzaldehyde); Pseudomonas putida [Inoue 1995]

Temperature optimum:
- 25 °C (assay at); Pseudomonas putida [de Araujo 2015]

Crystal structure:
- enzyme structure analysis by dynamic light scattering, small-angle X-ray scattering experiments and circular dichroism spectroscopy; Pseudomonas putida [de Araujo 2015]

Cloning:
- expressed in Escherichia coli BL21(DE3) cells; Paenibacillus sp. [Kasai 2009]
- gene nahI, the naphthalene catabolic genes (nah) of NAH7 are organized into two operons on a 83 kilobase plasmid, recombinant expression of soluble N-terminally His6-tagged enzyme in Escherichia coli strain BL21(DE3), subcloning in Escherichia coli strain DH5alpha; Pseudomonas putida [de Araujo 2015]

Purification:
- ammonium sulfate fractionation, TSKgel DEAE-5PW column chromatography, Affigel-Blue affinity chromatography, and TSKgel Phenyl-5PW column chromatography; Pseudomonas putida [Inoue 1995]
- recombinant soluble N-terminally His6-tagged enzyme from Escherichia coli by nickel affinity chromatography, tag cleavage by TEV protease, and another nickel affinity chromatography step, followed by gel filtration and ultrafiltration; Pseudomonas putida [de Araujo 2015]
- streptomycin sulfate precipitation, ammonium sulfate precipitation, DE52 cellulose column chromatography, DEAE-cellulofine column chromatography, and DEAE-Toyopearl column chromatography; Bordetella sp. [Orii 2006]

Names used:
- 2-hydroxymuconate semialdehyde dehydrogenase; Pseudomonas putida [de Araujo 2015]
- 2-hydroxymuconic semialdehyde dehydrogenase; Pseudomonas putida [Inoue 1995]
- 5C-2HMS dehydrogenase; Pseudomonas sp. [Park 2002]
- HMS dehydrogenase; Paenibacillus sp. [Kasai 2009]
- NAD+-dependent 2-hydroxy-muconic 6-semialdehyde dehydrogenase; Bordetella sp. [Orii 2006]
- NahI; Pseudomonas putida [de Araujo 2015]
- praB; Paenibacillus sp. [Kasai 2009]
- XylG; Pseudomonas putida, Pseudomonas sp. [Inoue 1995, Park 2002]

References:
[Inoue 1995] Inoue, J.; Shaw, J.P.; Rekik, M.; Harayama, S. Overlapping substrate specificities of benzaldehyde dehydrogenase (the xylC gene product) and 2-hydroxymuconic semialdehyde dehydrogenase (the xylG gene product) encoded by TOL plasmid pWW0 of Pseudomonas putida (1995), J. Bacteriol., 177, 1196-1201.
[Orii 2006] Orii, C.; Takenaka, S.; Murakami, S.; Aoki, K. Metabolism of 4-amino-3-hydroxybenzoic acid by Bordetella sp. strain 10d: a different modified meta-cleavage pathway for 2-aminophenols (2006), Biosci. Biotechnol. Biochem., 70, 2653-2661.
[Kasai 2009] Kasai, D.; Fujinami, T.; Abe, T.; Mase, K.; Katayama, Y.; Fukuda, M.; Masai, E. Uncovering the protocatechuate 2,3-cleavage pathway genes (2009), J. Bacteriol., 191, 6758-6768.
[Park 2002] Park, S.; Lee, D.; Kim, Y.; Lee, K.; Kim, C. Cloning and nucleotide sequence analysis of xylG gene encoding 5C-2HMS dehydrogenase from Pseudomonas sp. S-47 (2002), Korean J. Appl. Microbiol. Bioeng., 30, 8-14.
[de Araujo 2015] de Araujo, S.; Neves, C.M.L.; Guimaraes, S.L.; Whitman, C.P.; Johnson Jr., W.H.; Aparicio, R.; Nagem, R.A.P. Structural and kinetic characterization of recombinant 2-hydroxymuconate semialdehyde dehydrogenase from Pseudomonas putida G7 (2015), Arch. Biochem. Biophys., 579, 8-17 .